# LPAL2
Organism: Homo sapiens
Identifier: Q16609
Protein name: Putative apolipoprotein(a)-like protein 2

Regulation collected from pathway and interaction resources:
1. AR (Androgen receptor) regulates transcription of LPAL2 [HTRIdb; PMID 20610535]
2. E2F4 (Transcription factor E2F4) regulates transcription of LPAL2 [HTRIdb; PMID 17531812]
3. FOXP3 (Forkhead box protein P3) regulates transcription of LPAL2 [HTRIdb; PMID 20554955]

Intercellular roles and location: ecm, extracellular, secreted